RHEA:85003: [(1->4)-N-acetyl-beta-D-glucosaminyl](n)-N-acetyl-alpha-D-glucosamine + H2O = [(1->4)-N-acetyl-beta-D-glucosaminyl](n) + N-acetyl-alpha-D-glucosamine

Left side:
- [(1->4)-N-acetyl-beta-D-glucosaminyl](n)-N-acetyl-alpha-D-glucosamine: POLYMER:20578; formula C8H15NO6(C8H13NO5)n, charge (0)(0)n; polymer of CHEBI:234246
- H2O [water]: CHEBI:15377; formula H2O, charge 0; SMILES O
Right side:
- [(1->4)-N-acetyl-beta-D-glucosaminyl](n): POLYMER:9593; formula H2O(C8H13NO5)n, charge (0)(0)n; polymer of CHEBI:17029
- N-acetyl-alpha-D-glucosamine [N-acetyl-α-D-glucosamine]: CHEBI:44278; formula C8H15NO6, charge 0; SMILES CC(=O)N[C@@H]1[C@@H](O)[C@H](O)[C@@H](CO)O[C@@H]1O
Status: approved, chemically balanced.
General form of 4 reaction(s):
- alpha-hexa-N-acetylchitohexaose + H2O = beta-penta-N-acetylchitopentaose + N-acetyl-alpha-D-glucosamine (RHEA:85195)
- alpha-penta-N-acetylchitopentaose + H2O = beta-tetra-N-acetylchitotetraose + N-acetyl-alpha-D-glucosamine (RHEA:85199)
- alpha-tetra-N-acetylchitotetraose + H2O = beta-tri-N-acetylchitotriose + N-acetyl-alpha-D-glucosamine (RHEA:85203)
- alpha-tri-N-acetylchitotriose + H2O = beta-di-N-acetylchitobiose + N-acetyl-alpha-D-glucosamine (RHEA:85207)

Literature: PMID:32799730, PMID:16794344
